A compound

Properties
Formula: C10H11NO
Exact mass: 161.0841
Mol weight: 161.20

Reactions
this compound + NAD+ <=> Indole-3-acetaldehyde + NADH + H+ (R02679, EC 1.1.1.190)
this compound + NADP+ <=> Indole-3-acetaldehyde + NADPH + H+ (R02680, EC 1.1.1.191)

Pathways
Tryptophan metabolism (map00380)

The compound described above: Indole-3-ethanol
KEGG compound C00955
Also called: Tryptophol

Cross-references
CAS: 526-55-6
PubChem: 4206
ChEBI: 17890
KNApSAcK: C00000114
PDB-CCD: ZCW[PDBj]
J-GLOBAL: J6.661C
